Pathway: 7,8-dihydroneopterin triphosphate biosynthesis
Organism: Ostertagia ostertagi (Brown stomach worm) (Strongylus ostertagi)

Class: Cofactor biosynthesis

Sub-pathway: 7,8-dihydroneopterin triphosphate from GTP
Step 1 of 1: GTP cyclohydrolase 1, gene gch, UniProt O61573, EC 3.5.4.16
  GTP + H2O = 7,8-dihydroneopterin 3'-triphosphate + formate + H(+) [RHEA:17473]
